References for The Cell Wall (Outer Membrane) Porin-2 (PorA2) Family (TC 1.B.163)

Dörner, U., B. Schiffler, M.A. Lanéelle, M. Daffé, and R. Benz. (2009). Identification of a cell-wall channel in the corynemycolic acid-free Gram-positive bacterium Corynebacterium amycolatum. Int Microbiol 12: 29-38.
Gupta, K.R., C.M. Gwin, K.C. Rahlwes, K.J. Biegas, C. Wang, J.H. Park, J. Liu, B.M. Swarts, Y.S. Morita, and E.H. Rego. (2022). An essential periplasmic protein coordinates lipid trafficking and is required for asymmetric polar growth in mycobacteria. Elife 11:. [Epub: Ahead of Print]
Piselli, C., L. Benier, C. Koy, M.O. Glocker, and R. Benz. (2022). Cell wall channels of Rhodococcus species: identification and characterization of the cell wall channels of Rhodococcus corynebacteroides and Rhodococcus ruber. Eur Biophys. J. [Epub: Ahead of Print]
Soltan Mohammadi, N., S. Mafakheri, N. Abdali, I. Bárcena-Uribarri, A. Tauch, and R. Benz. (2013). Identification and characterization of the channel-forming protein in the cell wall of Corynebacterium amycolatum. Biochim. Biophys. Acta. 1828: 2574-2582.